One subsystem of OptFlux repository model iCY1106, a genome-scale metabolic model of an organism that the file does not name: 1 reaction and 1 gene.

- nad+ + (2S,3S)-3-Hydroxy-2-methylbutanoyl-CoA <=> NADH + H+ + 2-Methylacetoacetyl-CoA in the mitochondrion. 3-hydroxyacyl-CoA dehydrogenase (EC 1.1.1.35), encoded by MA-323-189.

Subsystem: Amino Acid Metabolism/Metabolism of terpenoids and polyketides